Possible Homo sapiens genes, matched automatically to the figure's text: PEPC, PPIH, MAL

Caption: PEP-mediated metabolism in thermogenic cells of S. renifolius. PEP yielded by glycolytic pathway is predominantly catabolized by PEPC to produce oxaloacetic acid (OAA). OAA is either directly oxidized in the mitochondria or converted to malate (Mal) by cytosolic malate dehydrogenase (MDH). Malate is catabolized by the malic enzyme (ME) in mitochondria to produce pyruvate (Pyr) and carbon dioxide (CO2). Intra-mitochondrially produced pyruvate can either enter the TCA cycle or allosterically activate the alternative oxidase (AOX). The CO2 produced in the TCA cycle and by the malic enzyme is catabolized by complex I-integrated mitochondrial carbonic anhydrase to form bicarbonate (HCO3−) and is catabolized by PEPC to yield OAA. Expression of PEPC and AOX can enhance the recycling of respired CO2 and energy dissipative mitochondrial respiration. Major metabolic pathways predicted in the present study are depicted by red arrows. Complexes I–V of the electron transport chain are shown. UK5099, an inhibitor of the pyruvate transporter, is also depicted. PK, pyruvate kinase; PEP, phosphoenolpyruvate; PEPCK, phosphoenolpyruvate carboxykinase (PEPCK); PEP phosphatase (PEPtase); PPi, pyrophosphate; Suc, succinate; Cit, citrate.
Paper: Metabolic interplay between cytosolic phosphoenolpyruvate carboxylase and mitochondrial alternative oxidase in thermogenic skunk cabbage, Symplocarpus renifolius. Md. Abu Sayed, et al. Plant Signal Behav. 2016;11(11):e1247138. PMC5157899, Figure 4
Pathway figure: PEP-mediated metabolism in thermogenic cells of S
